Candidate Homo sapiens genes, from OCR of the figure and alias matching: SMO, MTOR, PTEN, GSK3B, GLI2, HDAC1, HDAC2

Caption: The constitutively active rat sarcoma virsus oncogene-Raf proto-oncogene, serine/threonine kinase-mitogen-activated protein kinase kinase-extracellular signal-regulated kinase signaling pathway induces hedgehog signaling by promoting the nuclear translocation of glioma-associated oncogene homolog 1 and glioma-associated oncogene homolog 2 transcription factors. In the absence of the hedgehog (HH) ligand, patched inhibits smoothened (SMO). Upon HH ligand binding, patched-mediated repression of SMO is lifted, allowing SMO activation. Activated SMO triggers a signaling cascade that promotes the nuclear translocation of full-length, activated GLI proteins and which induce transcription of HH target genes. Different kinases modulate the translocation and activation of GLI1, GLI2, and GLI3 in distinct ways. GF: Growth factor; RTKs: Receptor tyrosine kinase; RAS: Rat sarcoma virsus oncogene; RAF: Raf proto-oncogene, serine/threonine kinase; PI3K: Phosphoinositide 3-kinases; PTEN: Phosphatase and tensin homolog; MEK: Mitogen-activated protein kinase kinase; ERK: Extracellular signal-regulated kinase; AKT: AKT serine/threonine kinase; GSK3β: Glycogen synthase kinase 3 beta; GLI: Glioma-associated oncogene homolog; HDAC: Histone deacetylase; S6K1: Ribosomal protein S6 kinase beta-1; mTOR: Mammalian target of rapamycin; SMO: Smoothened; PTCH: Patched; HH: Hedgehog
Paper: Oncogenic B-Raf proto-oncogene, serine/threonine kinase-mediated hedgehog signalling in the pathogenesis and targeted therapy of melanoma. Rafiq A Rather, et al. World J Clin Oncol. 2025 Oct 24;16(10). PMC12576523, F1
Pathway figure: Oncogenic B-Raf proto-oncogene, serine/threonine kinase-mediated hedgehog signalling in the pathogenesis and targeted therapy of melanoma
